mir27c (ZFIN:ZDB-MIRNAG-081210-9)
GO-CAM causal activity model. Organism: Danio rerio.

Annotated activities:
- mir27c acts causally upstream of or within regeneration [mutant phenotype: PMID 25220904]